Molybdopterin biosynthesis in Azotobacter vinelandii (strain DJ / ATCC BAA-1303)

Class: Cofactor biosynthesis

Member: Cyclic pyranopterin monophosphate synthase, gene moaC (Avin_11260), UniProt C1DPC3, EC 4.6.1.17
  (8S)-3',8-cyclo-7,8-dihydroguanosine 5'-triphosphate = cyclic pyranopterin phosphate + diphosphate [RHEA:49580]
  Function: Catalyzes the conversion of (8S)-3',8-cyclo-7,8-dihydroguanosine 5'-triphosphate to cyclic pyranopterin monophosphate (cPMP).
  Evidence for the pathway: by sequence model
